NEDD4-like E3 ubiquitin-protein ligase WWP2 (gene WWP2, UniProt O00308, HMDBP09263, locus 16q22.1); also called AIP2, Atrophin-1-interacting protein 2, WW domain-containing protein 2

Organism: Homo sapiens
Type: enzyme
EC: 2.3.2.26
Location: Nucleus
General function: Involved in acid-amino acid ligase activity
Specific function: E3 ubiquitin-protein ligase which accepts ubiquitin from an E2 ubiquitin-conjugating enzyme in the form of a thioester and then directly transfers the ubiquitin to targeted substrates. Polyubiquitinates POU5F1 by 'Lys-63'-linked conjugation and promotes it to proteasomal degradation; in embryonic stem cells (ESCs) the ubiquitination is proposed to regulate POU5F1 protein level. Ubiquitinates EGR2 and promotes it to proteasomal degradation; in T-cells the ubiquitination inhibits activation- induced cell death. Ubiquitinates SLC11A2; the ubiquitination is enhanced by presence of NDFIP1 and NDFIP2. Ubiquitinates RPB1 and promotes it to proteasomal degradation
Domains: HECT (PF00632), WW (PF00397)

Associated metabolites:
Adenosine monophosphate; Pyrophosphate; Adenosine triphosphate; Phosphate

Gene Ontology:
Component: intracellular; cell part
Function: acid-amino acid ligase activity; ligase activity, forming carbon-nitrogen bonds; protein binding; ligase activity; binding; catalytic activity
Process: metabolic process; macromolecule metabolic process; macromolecule modification; protein modification process

References:
PMID 14702039, PMID 15489334, PMID 19413330, PMID 16964243, PMID 15616553, PMID 19007248, PMID 9169421, PMID 12167593, PMID 11748237, PMID 19343052, PMID 9647693, PMID 12450395, PMID 17719543, PMID 19274063, PMID 19651900